Pathway: 7-cyano-7-deazaguanine biosynthesis
Organism: Leptospira borgpetersenii serovar Hardjo-bovis (strain JB197)

Class: Purine metabolism

Member: 7-cyano-7-deazaguanine synthase, gene queC (LBJ_2716), UniProt Q04PP1, EC 6.3.4.20
  7-carboxy-7-carbaguanine + NH4(+) + 2 ATP => 7-cyano-7-carbaguanine + 2 AMP + 2 diphosphate + 2 H(+) [RHEA:27982]
  7-carboxy-7-carbaguanine + ATP + H(+) => 7-carboxyadenylyl-7-carbaguanine + diphosphate [RHEA:85175]
  7-carboxyadenylyl-7-carbaguanine + NH4(+) => 7-amido-7-carbaguanine + AMP + 2 H(+) [RHEA:85179]
  7-amido-7-carbaguanine + ATP => 7-iminomethyladenylyl-7-carbaguanine + diphosphate [RHEA:85183]
  7-iminomethyladenylyl-7-carbaguanine => 7-cyano-7-carbaguanine + AMP + H(+) [RHEA:85187]
  Cofactors: Zn(2+)
  Evidence for the pathway: by sequence model
